A compound

[Reactions]
Acyl-CoA + Phytol <=> this compound + CoA (R13298, EC 2.3.1.314)

The compound described above: Fatty acid phytyl ester
KEGG compound C22900
